Curated chemical-gene interactions, Comparative Toxicogenomics Database
Organism: organism not stated

The compound results in decreased activity of protein:
- KDR (PMID 15788688)

Interactions in context:
- the compound inhibits the reaction [Glucose results in increased expression of CAV1 mRNA] (PMID 22983702)

Compound: Semaxinib (MeSH C116890)
